Organism: Homo sapiens
Source: PhosphoSitePlus regulatory sites

Modified sites with a known effect (1):
- S2487 phosphorylation: RSKNPGPsQGKSM__ | process: cell cycle regulation | note: inability of cells to undergo geroconversion following CDK4 inhibition | PMID 25803170

Protein: ATRX (ATRX chromatin remodeler)
Protein type: DNA repair, damage; EC 3.6.4.12; Helicase; Ubiquitin conjugating system
UniProt: P46100
